Curated chemical-gene interactions, Comparative Toxicogenomics Database
Organism: Mammalia

Interactions in context:
- PON1 protein mutant form results in increased hydrolysis of the compound analog (PMID 20303930)

Compound: Organophosphorus Compounds (MeSH D009943)
